Flavonoid biosynthesis in Dianthus monspessulanus

Class: Secondary metabolite biosynthesis

Member: Chalcone synthase, gene CHS, UniProt Q9LKP7, EC 2.3.1.74
  (E)-4-coumaroyl-CoA + 3 malonyl-CoA + 3 H(+) = 2',4,4',6'-tetrahydroxychalcone + 3 CO2 + 4 CoA [RHEA:11128]
